Abhd14b: innate immunity interactions
Curated in InnateDB. Organism: Mus musculus.

- Abhd14b interacts with Irf8 (physical association; Abhd14b dna). chromatin immunoprecipitation array, macrophage, ascites, PMID 21731497